SIGLEC15
Organism: Homo sapiens
Identifier: Q6ZMC9
Protein name: Sialic acid-binding Ig-like lectin 15

Regulation collected from pathway and interaction resources:
FGFR4 (Fibroblast growth factor receptor 4) acts on SIGLEC15 [Cellinker; PMID 32589946]
LILRB2 (Leukocyte immunoglobulin-like receptor subfamily B member 2) acts on SIGLEC15 [Cellinker, Wojtowicz2020; PMID 32822567]
SIGLEC15 (Sialic acid-binding Ig-like lectin 15) acts on SIGLEC15 [Cellinker; PMID 32822567]
SIGLEC9 (Sialic acid-binding Ig-like lectin 9) acts on SIGLEC15 [Cellinker, Wojtowicz2020; PMID 32822567]

Intercellular roles and location: adhesion, cell adhesion, cell surface, cell surface ligand, ligand, plasma membrane, plasma membrane transmembrane, receptor, transmembrane, transmembrane predicted